A drug

Properties:
* Formula: C7H7Cl3NO4P
* Exact mass: 304.9178
* Mol weight: 306.4675

Efficacy:
* Anthelmintic (veterinary)

Name of this drug: Fospirate (USAN/INN)
KEGG drug D04256

Comment:
* Organophosphorous compound

Cross-references:
* CAS: 5598-52-7
* PubChem: 47206197
* LigandBox: D04256
* NIKKAJI: J8.024A
